# The Tetrapyrrolic Macrocyclic Anion Antiporter (TPMC-AA) Family (TC 2.B.13)

Transporter Classification Database family. Class 2: Electrochemical Potential-driven Transporters; subclass 2.B: Nonribosomally synthesized porters.

Meso-octamethyloctafluorocalixpyrrole, a simple tetrapyrrolic macrocycle, and other pyrroles function as chloride/nitrate and chloride/bicarbonate antiporters for lipid bilayer transmembrane anion transport (Gale et al. 2010). They are examples of synthetic macrocyclic pyrrole-based systems capable of transmembrane anion transport (Gale 2011). A variety of such compounds can transport different ions such as nitrate, bicarbonate and chloride, and anion transport is influenced by the presence of cations (Adriaenssens et al. 2013). These versatile molecules function as receptors, transporters and molecular switches (Kim and Sessler 2015). Due to their anion transport capacities, they can induce appoptosis in animal cells (Ko et al. 2014). The transmembrane transport of bicarbonate and other anions has been reviewed with emphasis on synthetic anion transporters (Martínez-Crespo and Valkenier 2022).

Calix[4]pyrrole macrocycles exhibit versatility in the development of transmembrane ion transporters. These cyclic compounds are capable of binding both anions and large, polarizable cations through the pyrrolic N–H groups and the aromatic cup, respectively (Gale et al. 2017). Meso-octamethylcalix[4]pyrrole promotes CsCl transmembrane co-transport (symport). Fluorination of the pyrrole rings enhances the acidity of the NH hydrogen bond donor groups, leading to stronger NH-Cl- interactions and dramatically changing the transmembrane transport activity of the molecule. For example, compound 2 is an efficient anion exchanger, promoting nitrate/chloride and bicarbonate/chloride exchange (Gale et al. 2017). Compound 2 is capable of chloride uniport in the absence of caesium cations. Strapped calix[4]pyrroles 3–6, bearing triazole groups that enhance the chloride binding affinity enhanced chloride/nitrate exchange. An oligoether-strapped calix[4]pyrrole 7 formed stable 1:1 ion-pair complexes with LiCl and NaCl and functioned both as a chloride/nitrate exchanger as well as an M+/Cl- co-transporter.

This family is related to the family with TC# 2.B.19.

The generalized reactions catalyzed by tetrapyrrolic compounds are: Anion-1 (in) + Anion-2 (out) → Anion-1 (out) + Anion-2 (in) Anion (in) + Cation (in) → Anion (out) + Cation (out)